BCR-Ml
Type: complex
Organism: Homo sapiens
Identifier: SIGNOR-C434
Members: Immunoglobulin mu heavy chain, Immunoglobulin lambda-1 light chain, CD79A, CD79B

Targets:
BCR-Ml (complex) up-regulates the activity of SYK by binding. PMID 32323266